VPS13A-AS1 (Homo sapiens): relations recorded in Comparative Toxicogenomics Database

VPS13A-AS1 is affected by gold molecular entity [PMID 34973136].